Dibutyl Phthalate
Aquarana catesbeiana, Comparative Toxicogenomics Database, MeSH D003993

Interactions in context:
- Dibutyl Phthalate promotes the reaction [Triiodothyronine metabolite results in increased expression of THRA mRNA] (PMID 15590988)
